CD2BP2 (Homo sapiens): relations recorded in Comparative Toxicogenomics Database
Pathway Commons computed the links between genes from records about chemicals. Many just mean that two genes share a chemical or a treatment in the cited papers.

CD2BP2 has its expression controlled by FGF2 [PMID 37664457]; INS [PMID 28628672]; PPARA [PMID 19710929].
CD2BP2 has its state changed by OGA.
CD2BP2 is affected by 2-methylcholine [PMID 21179406]; 3-isobutyl-1-methyl-7H-xanthine [PMID 28628672]; FR900359 [PMID 37730182]; N(alpha)-methyl-L-tryptophan [PMID 31054353]; Selenium [PMID 19244175]; Vitamin E [PMID 19244175]; aflatoxin B1 [PMID 22100608]; aristolochic acid A [PMID 33212167]; atrazine [PMID 22378314]; benzo[a]pyrene [PMID 21632981, 27901495, 30157460]; bisphenol A [PMID 28628672]; bisphenol F [PMID 28628672]; cadmium atom [PMID 35301059]; cadmium dichloride [PMID 24527689]; caffeine [PMID 35688186]; dexamethasone [PMID 28628672]; diazinon [PMID 22964155]; enzyme inhibitor [PMID 23301498]; hydroquinone O-beta-D-glucopyranoside [PMID 17103032]; indometacin [PMID 28628672]; ivermectin [PMID 32959892]; lead(0) [PMID 19921347]; leflunomide [PMID 28988120]; ochratoxin A [PMID 19287073, 22124623]; ozone [PMID 35430440].
CD2BP2 is affected by pirinixic acid [PMID 19710929]; silicon dioxide [PMID 25351596]; valproic acid [PMID 23179753].